Rpl13a (MGI:MGI:1351455)
Organism: Mus musculus
Type: Gene Ontology causal activity model

Annotated activities:
- Rpl13a has mRNA binding [PMID 23460747]
- Rpl13a acts causally upstream of or within response to lipopolysaccharide [PMID 23460747]
- Rpl13a acts causally upstream of or within homeostatic process [PMID 23460747]
- Rpl13a acts causally upstream of or within macrophage chemotaxis [PMID 23460747]
- Rpl13a acts causally upstream of or within lung morphogenesis [PMID 23460747]
Other statements:
- PR:000037781 (part of not GAIT complex) [PMID 23071094]
- PR:000037782 (part of GAIT complex) [PMID 23071094]
- Rpl13a (part of ribonucleoprotein complex) [PMID 18809582]